MNXR118750: reaction in the MetaNetX namespace

Reaction: S-adenosyl-L-homocysteine + 7-methylwyosine37 in tRNAPhe + H(+) = S-adenosyl-L-methionine + wyosine37 in tRNAPhe
Mass and charge balanced.
Compounds:
- S-adenosyl-L-homocysteine (MNXM1102167; chebi:57856), C14H20N6O5S, charge 0, SMILES NC1=NC=NC2=C1N=CN2[C@@H]1O[C@H](CSCC[C@H]([NH3+])C(=O)[O-])[C@@H](O)[C@H]1O
- 7-methylwyosine37 in tRNAPhe (MNXM147879; metacycM:tRNAPhe-Containing-methylwyosine-37), C15H17N5O11P2*2, charge -2, SMILES [*]OP(=O)([O-])OC[C@H]1O[C@@H](N2C=NC3=C2N(C)C2=NC(C)=C(C)N2C3=O)[C@H](O)[C@@H]1OP(=O)([O-])O[*]
- H(+) (MNXM1; mnx:PROTON), H, charge 1, SMILES [H+]
- S-adenosyl-L-methionine (MNXM1363767; chebi:59789), C15H23N6O5S, charge 1, SMILES C[S+](CC[C@H]([NH3+])C(=O)[O-])C[C@H]1O[C@@H](N2C=NC3=C2N=CN=C3N)[C@H](O)[C@@H]1O
- wyosine37 in tRNAPhe (MNXM148559; metacycM:tRNAPhe-Containing-wyosine-37), C14H15N5O11P2*2, charge -2, SMILES [*]OP(=O)([O-])OC[C@H]1O[C@@H](N2C=NC3=C2N(C)C2=NC(C)=CN2C3=O)[C@H](O)[C@@H]1OP(=O)([O-])O[*]
EC numbers: 2.1.1

The same reaction in each source database:
- MetaCyc RXN-14530: S-adenosyl-L-methionine + wyosine37 in tRNAPhe => 7-methylwyosine37 in tRNAPhe + S-adenosyl-L-homocysteine + H+
- ModelSEED rxn47221: S-Adenosyl-L-methionine + tRNAPhe-Containing-wyosine-37 = S-Adenosyl-homocysteine + H+ + tRNAPhe-Containing-methylwyosine-37
